Candidate Homo sapiens genes, from OCR of the figure and alias matching: FAS, ACY1, APOB, ACOX1

Caption: A suggested relationship between the defatting cocktail and intracellular lipolytic metabolic pathways. Forskolin activates the glucagon membrane receptors, which in turn stimulate the cAMP–protein kinase A pathway; thus, the cytoplasmic lipases are attracted to the surface of LDs. Glycerol and FFAs will then be released, serving not only as substrates for the cell metabolism but also as ligands to nuclear receptors (PPAR and liver X receptor), increasing the transcription of enzymes involved in the catabolism of FFAs in the mitochondria and peroxisome. Diverse cocktail drugs (GW7647, GW501516, hypericin, scorparone) also act as ligands to other nuclear receptors (PXRs and CARs), boosting the transcription of key enzymes. Cytosolic FA reacts with ATP, producing fatty acyl‐CoA. Acyl‐CoA in turn reacts with apolipoprotein B to generate lipoproteins to be exported from the cell and/or reacts with the hydroxyl group of carnitine via carnitine palmitoyltransferase I. Acyl‐carnitine is transported inside the mitochondria by a carnitine‐acyl‐CoA transferase, and a carnitine is transferred outside. Acyl‐CoA is processed by β‐oxidation. The acetyl‐CoA produced then will follow to ketogenesis or for complete oxidation via the Krebs cycle and the electron transport chain with the production of ATP. Increased production of aspartate and CO2 stimulate the urea cycle, increasing the production of urea. Alternatively, long chain and very long chain FFAs are also oxidized in the peroxisomes. Glycerol is a gluconeogenic precursor; it is converted to pyruvate, producing glucose‐6‐phosphate through the gluconeogenesis pathway. Glucose‐6‐phosphate will be released as glucose in the perfusate and stimulate the enzyme glycogen synthase, increasing the production of glycogen. The squares contain the specific enzymes that have an up‐regulation in the transcription as a consequence of this stimulus. Drugs and supplement used in the cocktail are presented in yellow squares.
Paper: Manipulation of Lipid Metabolism During Normothermic Machine Perfusion: Effect of Defatting Therapies on Donor Liver Functional Recovery. Yuri L. Boteon, et al. Liver Transpl. 2019 Jul;25(7):1007-1022. PMC6618030, F5
Pathway figure: A suggested relationship between the defatting cocktail and intracellular lipolytic metabolic pathways
